PRKCSH: pathway-derived functional interactions
Reactome functional interaction network. Organism: Homo sapiens.

- PRKCSH acts on [catalysis] CALR, CANX, MLEC, PDIA3.
- PRKCSH acts on and is acted on by [activation, catalysis, same complex, shared input] FAM20C.
- PRKCSH is acted on by [activation] FAM20A.
- PRKCSH is functionally linked, without direction, to [same complex, same reaction] GANAB.
- PRKCSH is functionally linked, without direction, to [same reaction] MOGS.